A human signalling or metabolic network element (an asterisk marks a variant)

Definition
Actin == MYO6 == Adaptor == Vesicle

Steps
(1) Actin (ACTB, ACTG1) forms a complex with MYO6.
(2) MYO6 forms a complex with Adaptor (GIPC1, DLG1, DAB2).
(3) Adaptor forms a complex with Vesicle.

Genes
- ACTB; actin beta (GeneID 60)
- ACTG1; actin gamma 1 (GeneID 71)
- MYO6; myosin VI (GeneID 4646)
- GIPC1; GIPC PDZ domain containing family member 1 (GeneID 10755)
- DLG1; discs large MAGUK scaffold protein 1 (GeneID 1739)
- DAB2; DAB adaptor protein 2 (GeneID 1601)

The network described above: MYO6-mediated vesicle transport
KEGG network element N01852, Homo sapiens
Type: Reference

Network maps
- Cytoskeleton in neurons (nt06541)

References
- Kneussel M and Wagner W. Myosin motors at neuronal synapses: drivers of membrane transport and actin dynamics. Nat Rev Neurosci 14:233-47 (2013) doi:10.1038/nrn3445
- de Jonge JJ et al. The MYO6 interactome: selective motor-cargo complexes for diverse cellular processes. FEBS Lett 593:1494-1507 (2019) doi:10.1002/1873-3468.13486
